# Hydrolysis of ganglioside
KEGG network element N01710, Homo sapiens
Type: Reference

Definition:
GM1 -- GLB1 -> GM2 -- (HEXA,HEXB) -> GM3 -- NEU1 -> LacCer

Steps:
1. GM1 is converted or moved to GM2 by GLB1.
2. GM2 is converted or moved to GM3 by (HEXA,HEXB).
3. GM3 is converted or moved to LacCer (Lactosylceramide) by NEU1.

Metabolites:
* GM1 (G00110)
* GM2 (G00109)
* GM3 (G00108)
* Lactosylceramide (G00092)

Genes:
* GLB1; galactosidase beta 1 (GeneID 2720)
* HEXA; hexosaminidase subunit alpha (GeneID 3073)
* HEXB; hexosaminidase subunit beta (GeneID 3074)
* NEU1; neuraminidase 1 (GeneID 4758)

Network maps:
* Sphingolipid degradation (nt06014)

Pathways:
* Sphingolipid metabolism (hsa00600)
